# TMEM267
Organism: Homo sapiens
Identifier: Q0VDI3
Protein name: Transmembrane protein 267

Regulation collected from pathway and interaction resources:
FOXP3 (Forkhead box protein P3) regulates transcription of TMEM267 [HTRIdb; PMID 20554955]

Intercellular roles and location: intracellular, transmembrane